A biosynthetic gene cluster
Organism: Orpheovirus  IHUMI-LCC2 (NCBI taxon 2023057)
Biosynthetic class: terpene, Sesterterpene
Locus: LT906555.1, positions 1040159-1040995. Evidence linking the locus to the compound: Heterologous expression [doi:10.1021/jacs.3c10603]
Annotation: completeness unknown, quality questionable, entry pending.

Genes, in cluster order
ORPV_882 (SNW62786.1; 278 aa, - strand): Terpenoid synthase

References: doi:10.1021/jacs.3c10603

This cluster makes (+)-germacrene D-4-ol, geraniol (MIBiG BGC0002846).

Compounds
(+)-germacrene D-4-ol: SMILES CC1=CCCC(C=CC(CC1)C(C)C)(C)O
geraniol: SMILES C(\CCC=C(C)C)(=C/CO)/C